Left side:
- 9,10-epoxy-(12Z)-octadecenoate [9(10)-EpOME(1−)]: CHEBI:84023; formula C18H31O3, charge -1; SMILES CCCCC/C=C\CC1OC1CCCCCCCC(=O)[O-]
- reduced [NADPH--hemoprotein reductase]: GENERIC:11964; reactive part FMNH2 (CHEBI:57618)
- O2 [dioxygen]: CHEBI:15379; formula O2, charge 0; SMILES O=O
Right side:
- 18-hydroxy-9,10-epoxy-(12Z)-octadecenoate [9,10-epoxy-18-hydroxy-(12Z)-octadecenoate]: CHEBI:137467; formula C18H31O4, charge -1; SMILES O=C([O-])CCCCCCCC1OC1C/C=C\CCCCCO
- oxidized [NADPH--hemoprotein reductase]: GENERIC:11965; reactive part FMN (CHEBI:58210)
- H2O [water]: CHEBI:15377; formula H2O, charge 0; SMILES O
- H(+) [hydron]: CHEBI:15378; formula H, charge 1; SMILES [H+]
Reaction SMILES (left to right): CCCCC/C=C\CC1OC1CCCCCCCC(=O)[O-].CC1=C(C)C=C2C(=C1)NC1=C(NC(=O)NC1=O)N2C[C@H](O)[C@H](O)[C@H](O)COP(=O)([O-])[O-].O=O>>O=C([O-])CCCCCCCC1OC1C/C=C\CCCCCO.CC1=C(C)C=C2C(=C1)/N=C1/C(=O)[N-]C(=O)N=C1N2C[C@H](O)[C@H](O)[C@H](O)COP(=O)([O-])[O-].[H]O[H].[H+]
Status: approved, chemically balanced.

Enzymes curated in Swiss-Prot (2 proteins, 1 organisms):
- Homo sapiens (Human): CYP4F2, Cytochrome P450 4F2 (P78329; physiological direction left-to-right; experimental; PMID:15145985); CYP4F3, Cytochrome P450 4F3 (Q08477; physiological direction left-to-right; experimental; PMID:15145985)

Literature: PMID:15145985

These participants make up RHEA:53564: 9,10-epoxy-(12Z)-octadecenoate + reduced [NADPH--hemoprotein reductase] + O2 = 18-hydroxy-9,10-epoxy-(12Z)-octadecenoate + oxidized [NADPH--hemoprotein reductase] + H2O + H(+)
